Regulated entity: ROR2
Type: protein
Organism: Homo sapiens
Identifier: Q01974
Protein name: Tyrosine-protein kinase transmembrane receptor ROR2

Curated causal relations that act on it:
1. ROR2 (Tyrosine-protein kinase transmembrane receptor ROR2) up-regulates ROR2 by binding.
  Evidence (PMID 23151663; Homo sapiens): Wnt5a induces homodimerization and activation of ror2 receptor tyrosine kinase
2. WNT5A (Protein Wnt-5a) up-regulates ROR2 by binding.
  Evidence (PMID 26690702; Homo sapiens, chronic lymphocytic leukemia cell): Wnt5a induces ROR1/ROR2 heterooligomerization to enhance leukemia chemotaxis and proliferation Evolutionarily conserved receptor tyrosine kinase–like orphan receptor-1 and -2 (ROR1/2) are considered distinct receptors for Wnt5a and are implicated in noncanonical Wnt signaling in organogenesis and cancer metastasis.
3. CSNK1E (Casein kinase I isoform epsilon) up-regulates ROR2 by phosphorylation.
  Evidence (PMID 15375164; Homo sapiens): We also show that ror2 is phosphorylated by ckiepsilon on serine/threonine residues.
4. GSK3B (Glycogen synthase kinase-3 beta) down-regulates the activity of ROR2 by phosphorylation at Ser864 (PKPSSHHsGSGSTST); acting in GSK3B/Axin/APC.
  Evidence (PMID 21078818; Homo sapiens): We identify ror2 ser 864 as a critical residue phosphorylated by gsk3 and required for noncanonical receptor activation by wnt5a, analogous to the priming phosphorylation of low-density receptor-related protein 6 (lrp6) in response to wnt3a.
5. GSK3B/Axin/APC (complex: AXIN1, APC, GSK3B) down-regulates the activity of ROR2 by phosphorylation at Ser864 (PKPSSHHsGSGSTST).
  Evidence (PMID 21078818; Homo sapiens): We identify ror2 ser 864 as a critical residue phosphorylated by gsk3 and required for noncanonical receptor activation by wnt5a, analogous to the priming phosphorylation of low-density receptor-related protein 6 (lrp6) in response to wnt3a.
6. TAB1 (TGF-beta-activated kinase 1 and MAP3K7-binding protein 1) down-regulates ROR2 by phosphorylation.
  Evidence (PMID 18762249; Homo sapiens): Tak1 (tgf-beta activated kinase 1), a map3k, interacts with ror2 and phosphorylates its intracellular carboxyterminal serine/thronine/proline-rich (stp) domain